CAPN1 (Homo sapiens): relations recorded in PhosphoSitePlus

CAPN1 has its phosphorylation controlled by PRKACA [PMID 22617229, 23312004, 24719451, 27251275, 29478550].